# UDP-GlcA biosynthesis, myo-inositol => GlcA => UDP-GlcA
KEGG module M00994
Class: Pathway modules > Glycan metabolism > Nucleotide sugar biosynthesis

[Reaction steps]
Step 1: myo-Inositol => D-Glucuronate. myo-Inositol + Oxygen <=> D-Glucuronate + H2O (R01184, EC 1.13.99.1); catalysed by inositol oxygenase (MIOX, K00469). Genes: human MIOX; Arabidopsis MIOX1, MIOX2, MIOX4, MIOX5.
Step 2: D-Glucuronate => D-Glucuronate 1-phosphate. ATP + D-Glucuronate <=> ADP + D-Glucuronate 1-phosphate (R01476, EC 2.7.1.43); catalysed by glucuronokinase (GLCAK, K16190). Genes: Arabidopsis GLCAK, AT5G14470.
Step 3: D-Glucuronate 1-phosphate => UDP-glucuronate. UTP + D-Glucuronate 1-phosphate <=> Diphosphate + UDP-glucuronate (R01381, EC 2.7.7.44, 2.7.7.64); catalysed by UDP-sugar pyrophosphorylase (USP, K12447). Genes: Arabidopsis USP.

[Required orthologs, block by block]
Step 1: inositol oxygenase (MIOX, K00469)
Step 2: glucuronokinase (GLCAK, K16190)
Step 3: UDP-sugar pyrophosphorylase (USP, K12447)

[Logical definition]
K00469 K16190 K12447

[Organisms with the complete set]
  169 genomes: Plants 166, Protists 2, Other 1
  Including Arabidopsis thaliana (thale cress)

[Pathways]
  Pentose and glucuronate interconversions (map00040)
  Ascorbate and aldarate metabolism (map00053)
  Amino sugar and nucleotide sugar metabolism (map00520)
  Inositol phosphate metabolism (map00562)
  Metabolic pathways (map01100)
  Biosynthesis of nucleotide sugars (map01250)

[References]
  Pieslinger AM et al. Cloning of Glucuronokinase from Arabidopsis thaliana, the last missing enzyme of the myo-inositol oxygenase pathway to nucleotide sugars. J Biol Chem 285:2902-10 (2010) doi:10.1074/jbc.M109.069369
